Schematic depicting how PC1/3 knockdown impacts macrophage activation
Proprotein convertase 1/3 inhibited macrophages: A novel therapeutic based on drone macrophages. Marie Duhamel, et al. EuPA Open Proteom. 2016 Jun;11:20-22. PMC5988551, Fig. 1

Schematic depicting how PC1/3 knockdown impacts macrophage activation. PC1/3 knockdown promotes the formation of endosomes and MVB release of inflammatory chemokines and cytokines via the non-canonical secretion pathway (1). Danger signal molecules (DAMs) can activate TLR4 and TLR9 (2) and induce the MyD88-dependent pathway with increased NF-κB (3) nuclear translocation (4) linked to Ca2+ mobilization in PC1/3 KD macrophages (5). Both of these phenomena are also implicated in cytokines, chemokines, DAMs and tumor viability inhibitor release as well as cytoskeletal rearrangements leading to the formation of filopodia (6). We then noticed that during LPS challenge, the loop was amplified and driven toward the induction of increased Ca2+ release from the ER, greater numbers of filopodia and MVBs, the release of additional immune factors and a greater number of anti-tumor factors. Under ODN-CpG challenge, we observed that PC1/3 moved rapidly to CpG-ODN-containing endosomes and lysosomes and subsequently co-localized with TLR9. In PC1/3 knockdown macrophages, compartmentalization of TLR9 was altered, and formed clusters at the cell periphery. Under CpG-ODN treatment, PC1/3-KD macrophages secreted more pro-inflammatory cytokines (TNF-α, CXCL2, and IL1α) and less CCL5 and CXCL10. We have thus established that PC1/3 inhibition clearly affects TLR9 trafficking and signaling and not its activation. All experimental procedures have been published in .

Candidate Mus musculus genes, from OCR of the figure and alias matching: Tlr4, Tlr9, soc
